EC 5.5.1.18: lycopene epsilon-cyclase (BRENDA)
Reaction: carotenoid psi-end group = carotenoid epsilon-end group
Class: Isomerases > Intramolecular lyases > Intramolecular lyases (only sub-subclass identified to date)
Synonyms: CrtL-e, epsilon lycopene cyclase, epsilon-ionone-forming lycopene cyclase, epsilon-LCY, LCY-E, LCYe, lycopene bi-epsilon-cyclase, lycopene epsilon cyclase, OsLCYe
BRENDA pathways: carotenoid biosynthesis
KEGG pathways: Biosynthesis of secondary metabolites; Carotenoid biosynthesis
MetaCyc pathways: alpha-carotene biosynthesis; lactucaxanthin biosynthesis

Protein:
- Prochlorococcus marinus, Prochlorococcus marinus MED4, Zea mays, Ostreococcus sp. 'lucimarinus' [Stickforth 2003, Zunjare 2017, Zunjare 2018a, Zunjare 2018b, Blatt 2015]
- cultivar Petit Havana SR1; Nicotiana tabacum [Shi 2015]
- cv. Nongdafu 14, gene IbLCYe; Ipomoea batatas [Yu 2013]
- cv. Red Setter, gene Lcy-e; Solanum lycopersicum [Giorio 2013]
- lcyE (J7Q2X9) (i.e. Chromochloris zofingiensis, single copy gene Czlcy-e); Chromochloris zofingiensis [Cordero 2012]
- LCYe (W0SAP4) (single copy gene MpLcy-e); Marchantia polymorpha [Takemura 2014]
- LUT2 (Q38932); Arabidopsis thaliana [Cunningham 1996, Cunningham 2001]
- LYCe (F2YGT7); Nicotiana tabacum [Shi 2014]
- Q6QM26; Citrus sinensis, Citrus sinensis Osbeck [Rodrigo 2004]
- Q9AXK7; Lactuca sativa, Lactuca sativa var. romaine [Cunningham 2001]
- W0NXH4; Lycium chinense [Song 2016]

Natural substrates and products:
- delta-carotene -> epsilon-carotene; Marchantia polymorpha [Takemura 2014]
- gamma-carotene -> alpha-carotene; Marchantia polymorpha, Nicotiana tabacum [Takemura 2014, Shi 2015]
- lycopene -> ?; Zea mays [Zunjare 2018a, Zunjare 2018b]
- lycopene -> delta-carotene; Chromochloris zofingiensis, Solanum lycopersicum, Marchantia polymorpha, Zea mays, Nicotiana tabacum, Lycium chinense, Ostreococcus sp. 'lucimarinus' [Cordero 2012, Giorio 2013, Takemura 2014, Zunjare 2017, Shi 2015, Song 2016, Blatt 2015]
- lycopene -> delta-carotene (the cyclization of lycopene (psi,psi-carotene) is a key branch point in the pathway of carotenoid biosynthesis); Arabidopsis thaliana [Cunningham 1996]
- lycopene -> epsilon-carotene; Prochlorococcus marinus, Prochlorococcus marinus MED4 [Stickforth 2003]

Substrates and products:
- lycopene -> delta-carotene; Arabidopsis thaliana [Cunningham 1996]
- lycopene -> delta-carotene (lycopene epsilon-cyclase adds one epsilon-ring to synthesize delta-carotene, (6R)-epsilon,psi-carotene); Marchantia polymorpha [Takemura 2014]
- lycopene -> delta-carotene (wild-type enzyme and mutant enzyme A447D acts one psi end of lycopene and forms monocyclic delta-carotene. Mutant enzymes L448H and L448R add two epsilon-ring to lycopene, forming epsilon-carotene); Arabidopsis thaliana [Cunningham 2001]
- lycopene -> epsilon-carotene (bifunctional enzyme catalyzing the formation of epsilon- as well as of beta-ionone end groups); Prochlorococcus marinus, Prochlorococcus marinus MED4 [Stickforth 2003]
- lycopene -> epsilon-carotene (the enzyme acts on both psi ends of lycopene, forming bicyclic epsilon-carotene. Mutant enzyme H457L adds only one epsilon-ring to lycopene, forming delta-carotene); Lactuca sativa, Lactuca sativa var. romaine [Cunningham 2001]

Cofactors:
- FAD; Ipomoea batatas [Yu 2013]

Function:
- malfunction (lycopene epsilon-cyclase gene downregulation confers tolerance to salt and drought stress in Nicotiana tabacum); Nicotiana tabacum [Shi 2015]
- metabolism (the cyclation of lycopene into either alpha- or beta-carotene is a key branch point in the pathway of carotenoid biosynthesis in plants and some algal classes and has been proposed as a control step, the relative activities of LCYe and LCYb determine the proportion of carotenoids directed to each branch of the pathway, overview); Chromochloris zofingiensis [Cordero 2012]
- metabolism (the enzyme is downregulated before fruit ripening through a tightly regulated physiological mechanism); Solanum lycopersicum [Giorio 2013]
- metabolism (the enzyme is involved in the pathway of carotenoid biosynthesis, overview); Marchantia polymorpha [Takemura 2014]
- physiological function (enzyme overexpression ameliorates photoinhibition and photooxidation, and decreases the sensitivity of photosynthesis to chilling stress in transgenic Arabidopsis thaliana); Lycium chinense [Song 2016]
- physiological function (the cyclization of lycopene (psi,psi-carotene) is a key branch point in the pathway of carotenoid biosynthesis); Arabidopsis thaliana [Cunningham 1996]
- physiological function (the enzyme has an important function for the accumulation of carotenoids of sweetpotato); Ipomoea batatas [Yu 2013]
- physiological function (the enzyme plays a regulatory role in plant carotenoid biosynthesis and positively modulates low temperature stress responses); Nicotiana tabacum [Shi 2014]

Expression:
- high irradiance stress does not increase mRNA levels of lycopene epsilon-cyclase gene lcy-e as compared with low irradiance conditions; Chromochloris zofingiensis [Cordero 2012]
- down-regulated (the enzyme is downregulated before fruit ripening through a tightly regulated physiological mechanism); Solanum lycopersicum [Giorio 2013]

Localisation:
- chloroplast; Marchantia polymorpha, Nicotiana tabacum [Takemura 2014, Shi 2014]
- chloroplast membrane; Chromochloris zofingiensis [Cordero 2012]

Source tissue:
- BY-2 cell; Nicotiana tabacum [Shi 2014]
- flavedo; Citrus sinensis [Rodrigo 2004]
- fruit; Solanum lycopersicum [Giorio 2013]
- fruit (the highest expression of epsilon-LCY gene is detected in the flavedo of immature fruit that rapidly declined as fruit develops. epsilon-LCY mRNA is maintained at a low level until the fruit reached the B stage (as the flavedo becomes chromoplastic-containing cells), and thereafter, the transcript is hardly detectable); Citrus sinensis [Rodrigo 2004]
- leaf; Nicotiana tabacum, Lycium chinense [Shi 2015, Song 2016]
- leaf (epsilom-LCY is lower in mature leaves than in the latter); Citrus sinensis [Rodrigo 2004]
- leaf (lower enzyme expression level); Ipomoea batatas [Yu 2013]
- seedling; Lycium chinense [Song 2016]
- stem (lower enzyme expression level); Ipomoea batatas [Yu 2013]
- storage root (high expression level); Ipomoea batatas [Yu 2013]
- thallus (expression levels are similar in males and females); Marchantia polymorpha [Takemura 2014]

Variants:
- construction and characterization of chimeric epsilon-cyclases of the epsilion-cyclases from Lactuca sativa and Arabidopsis thaliana; Lactuca sativa, Arabidopsis thaliana [Cunningham 2001]
- for production of lutein in tomato fruits, it is required to overcome the enzyme downregulation before fruit ripening exhibited through a tightly regulated physiological mechanism in tomato fruits by overexpression of lycopene epsilon- and beta-cyclases in leaves and ripe fruits, carotene profile and contents, overview; Solanum lycopersicum [Giorio 2013]
- A447S (like the wild-type enzyme the mutant enzyme adds two epsilon-rings to lycopene, forming epsilon-carotene); Arabidopsis thaliana [Cunningham 2001]
- down (the shift from the beta,epsilon-branch to the beta,beta-branch of the pathway that originates the changes in carotenoid composition during fruit coloration may be explained by a down-regulation of epsilon-LCY and by the increase of the beta-CHX transcript); Citrus sinensis [Rodrigo 2004]
- H457D (the mutant enzyme forms a higher amount of ratio delta-carotene compared to the wild-type enzyme); Lactuca sativa [Cunningham 2001]
- H457L (the mutant adds only one epsilon-ring to lycopene, forming delta-carotene); Lactuca sativa [Cunningham 2001]
- H457R (like the wild-type enzyme the mutant enzyme predominantly form epsilon-carotene (91%)); Lactuca sativa [Cunningham 2001]
- L448H (the mutant adds two epsilon-ring to lycopene, forming epsilon-carotene); Arabidopsis thaliana [Cunningham 2001]
- L448R (the mutant adds two epsilon-ring to lycopene, forming epsilon-carotene); Arabidopsis thaliana [Cunningham 2001]

Subunits:
- x * 47000, about, sequence calculation; Ipomoea batatas [Yu 2013]
- x * 58000, SDS-PAGE; Lycium chinense [Song 2016]
- x * 58510, calculated from amino acid sequence; Lycium chinense [Song 2016]
- x * 71100, about, sequence calculation; Chromochloris zofingiensis [Cordero 2012]

Molecular weight:
- 47000 Da (x * 47000, about, sequence calculation); Ipomoea batatas [Yu 2013]
- 71100 Da (x * 71100, about, sequence calculation); Chromochloris zofingiensis [Cordero 2012]

pI:
- 6.95 (sequence calculation); Ipomoea batatas [Yu 2013]
- 7.9 (isoelectric focusing); Lycium chinense [Song 2016]
- 8.45 (sequence calculation); Chromochloris zofingiensis [Cordero 2012]

Cloning:
- a lycopene beta-cyclase/lycopene epsilon-cyclase/light-harvesting complex-fusion protein is expressed in Escherichia coli BL21(DE3) cells; Ostreococcus sp. 'lucimarinus' [Blatt 2015]
- expressed in Arabidopsis thaliana; Lycium chinense [Song 2016]
- expression in Escherichia coli; Lactuca sativa, Arabidopsis thaliana [Cunningham 2001]
- expression in Escherichia coli results in the simultaneous accumulation of alpha- beta-, delta-, and epsilon-carotene; Prochlorococcus marinus [Stickforth 2003]
- gene IbLCYe, DNA and amino acid sequence determination and analysis, sequence comparison and phylogenetic analysis, 4029 bp and 5 introns and 6 exons deduced, real-time quantitative PCR expression analysis, heterologous expression in transgenic Nicotiana tabacum cv. Wisconsin 38 using Agrobacterium tumefaciens strain EHA105 transfection leads to accumulation of significantly increased beta-carotene compared to the untransformed control plants; Ipomoea batatas [Yu 2013]
- gene Lcy-e, expression in tomato fruits under control of the 35S CaMV promoter in cotyledons via Agrobacterium tumefaciens-mediated transformation, the transgenic plants show increased lutein levels, quantitative real-time quantitative PCR expression analysis; Solanum lycopersicum [Giorio 2013]
- gene MpLCYe, DNA and amino acid sequence determination and analysis; Marchantia polymorpha [Takemura 2014]
- single copy gene Czlcy-e, DNA and amino acid sequence determination and analysis, phylogenetic analysis and tree, heterologous expression and complementation in Escherichia coli strain BL21(DE3); Chromochloris zofingiensis [Cordero 2012]

Names used:
- CrtL-e; Prochlorococcus marinus [Stickforth 2003]
- epsilon lycopene cyclase; Arabidopsis thaliana, Zea mays [Cunningham 1996, Zunjare 2017]
- epsilon-LCY; Citrus sinensis, Nicotiana tabacum [Rodrigo 2004, Shi 2015, Shi 2014]
- epsilon-LCY1 (isoform); Nicotiana tabacum [Shi 2014]
- epsilon-LCY2 (isoform); Nicotiana tabacum [Shi 2014]
- epsilon-LYC; Lycium chinense [Song 2016]
- LCY-E; Solanum lycopersicum [Giorio 2013]
- LCYe; Lactuca sativa, Arabidopsis thaliana, Chromochloris zofingiensis, Marchantia polymorpha, Zea mays, Ostreococcus sp. 'lucimarinus' [Cunningham 2001, Cordero 2012, Takemura 2014, Zunjare 2017, Zunjare 2018a, Zunjare 2018b, Blatt 2015]
- LYCe; Lycium chinense [Song 2016]
- lycopene bi-epsilon-cyclase; Lactuca sativa [Cunningham 2001]
- lycopene epsilon cyclase; Solanum lycopersicum, Zea mays [Giorio 2013, Zunjare 2018a]
- lycopene-epsilon-cyclase; Zea mays [Zunjare 2018b]

References:
[Stickforth 2003] Stickforth, P.; Steiger, S.; Hess, W.R.; Sandmann, G. A novel type of lycopene epsilon-cyclase in the marine cyanobacterium Prochlorococcus marinus MED4 (2003), Arch. Microbiol., 179, 409-415.
[Rodrigo 2004] Rodrigo, M.J.; Marcos, J.F.; Zacarías, L. Biochemical and molecular analysis of carotenoid biosynthesis in flavedo of orange (Citrus sinensis L.) during fruit development and maturation (2004), J. Agric. Food Chem., 52, 6724-6731.
[Cunningham 1996] Cunningham, F.X. Jr.; Pogson, B.; Sun, Z.; McDonald, K.A., DellaPenna, D.; Gantt, E. Functional analysis of the beta and epsilon lycopene cyclase enzymes of Arabidopsis reveals a mechanism for control of cyclic carotenoid formation (1996), Plant Cell, 8, 1613-1626.
[Cunningham 2001] Cunningham, F.X. Jr.; Gantt, E. One ring or two? Determination of ring number in carotenoids by lycopene epsilon-cyclases (2001), Proc. Natl. Acad. Sci. USA, 98, 2905-2910.
[Yu 2013] Yu, L.; Zhai, H.; Chen, W.; He, S.; Liu, Q. Cloning and functional analysis of lycopene epsilon-cyclase (IbLCYe) gene from Sweetpotato, Ipomoea batatas (L.) Lam (2013), J. Integr. Agric., 12, 773-780.
[Cordero 2012] Cordero, B.F.; Couso, I.; Leon, R.; Rodriguez, H.; Vargas, M.A. Isolation and characterization of a lycopene epsilon-cyclase gene of Chlorella (Chromochloris) zofingiensis. Regulation of the carotenogenic pathway by nitrogen and light (2012), Mar. Drugs, 10, 2069-2088.
[Giorio 2013] Giorio, G.; Yildirim, A.; Stigliani, A.L.; DAmbrosio, C. Elevation of lutein content in tomato: a biochemical tug-of-war between lycopene cyclases (2013), Metab. Eng., 20, 167-176.
[Takemura 2014] Takemura, M.; Maoka, T.; Misawa, N. Carotenoid analysis of a liverwort Marchantia polymorpha and functional identification of its lycopene beta- and epsilon-cyclase genes (2014), Plant Cell Physiol., 55, 194-200.
[Zunjare 2017] Zunjare, R.; Hossain, F.; Muthusamy, V.; Baveja, A.; Chauhan, H.; Thirunavukkarasu, N.; Saha, S.; Gupta, H. Influence of rare alleles of beta-carotene hydroxylase and lycopene epsilon cyclase genes on accumulation of provitamin A carotenoids in maize kernels (2017), Plant Breed., 136, 872-880 .
[Zunjare 2018a] Zunjare, R.U.; Chhabra, R.; Hossain, F.; Baveja, A.; Muthusamy, V.; Gupta, H.S. Molecular characterization of 5' UTR of the lycopene epsilon cyclase (lcyE) gene among exotic and indigenous inbreds for its utilization in maize biofortification (2018), 3 Biotech, 8, 75 .
[Shi 2015] Shi, Y.; Liu, P.; Xia, Y.; Wei, P.; Li, W.; Zhang, W.; Chen, X.; Cao, P.; Xu, Y.; Jin, L.; Li, F.; Luo, Z.; Wei, C.; Zhang, J.; Xie, X.; Qu, L.; Yang, J.; Lin, F.; Wang, R. Downregulation of the lycopene epsilon-cyclase gene confers tolerance to salt and drought stress in Nicotiana tabacum (2015), Acta Physiol. Plant., 37, 210 .
[Zunjare 2018b] Zunjare, R.U.; Hossain, F.; Muthusamy, V.; Baveja, A.; Chauhan, H.S.; Bhat, J.S.; Thirunavukkarasu, N.; Saha, S.; Gupta, H.S. Development of biofortified maize hybrids through marker-assisted stacking of beta-carotene hydroxylase, lycopene-epsilon-cyclase and Opaque2 genes (2018), Front. Plant Sci., 9, 178 .
[Song 2016] Song, X.; Diao, J.; Ji, J.; Wang, G.; Li, Z.; Wu, J.; Josine, T.L.; Wang, Y. Overexpression of lycopene epsilon-cyclase gene from Lycium chinense confers tolerance to chilling stress in Arabidopsis thaliana (2016), Gene, 576, 395-403 .
[Shi 2014] Shi, Y.; Wang, R.; Luo, Z.; Jin, L.; Liu, P.; Chen, Q.; Li, Z.; Li, F.; Wei, C.; Wu, M.; Wei, P.; Xie, H.; Qu, L.; Lin, F.; Yang, J. Molecular cloning and functional characterization of the lycopene epsilon-cyclase gene via virus-induced gene silencing and its expression pattern in Nicotiana tabacum (2014), Int. J. Mol. Sci., 15, 14766-14785 .
[Blatt 2015] Blatt, A.; Bauch, M.E.; Poerschke, Y.; Lohr, M. A lycopene beta-cyclase/lycopene epsilon-cyclase/light-harvesting complex-fusion protein from the green alga Ostreococcus lucimarinus can be modified to produce alpha-carotene and beta-carotene at different ratios (2015), Plant J., 82, 582-595 .